SMARCD2
Type: protein
Organism: Homo sapiens
Identifier: Q92925
Protein name: SWI/SNF-related matrix-associated actin-dependent regulator of chromatin subfamily D member 2

Targets:
SMARCD2 is a component of Brain-specific SWI/SNF SMARCA2 variant (complex). PMID 11790558
SMARCD2 is a component of Brain-specific SWI/SNF SMARCA4 variant (complex). PMID 11790558
SMARCD2 is a component of Muscle cell-specific SWI/SNF ARID1A variant (complex). PMID 11073988
SMARCD2 is a component of Muscle cell-specific SWI/SNF ARID1B variant (complex). PMID 11073988
SMARCD2 is a component of Muscle cell-specific SWI/SNF SMARCA4 variant (complex). PMID 11073988
SMARCD2 is a component of SWI/SNF ACTL6A-ARID1A-SMARCA2 variant (complex). PMID 30397315
SMARCD2 is a component of SWI/SNF ACTL6B varian (complex). PMID 30397315